Pathway figure: IGF-1-Induced Enhancement of PRNP Expression Depends on the Negative Regulation of Transcription Factor FOXO3a
Paper: IGF-1-Induced Enhancement of PRNP Expression Depends on the Negative Regulation of Transcription Factor FOXO3a. Ting Liu, et al. PLoS One. 2013;8(8):e71896. PMC3743769, F6
Automatic matches of the figure's words to Homo sapiens gene names (unchecked): AKT3, PIK3R5, FOXO4, PIK3R6, FOXO3, AKT1, AKT2, IGF1, PRNP, PIK3R4, PIK3CB, FOXO1, PIK3R3, FOXO6, PIK3CA, PIK3CG, PIK3CD

Caption: After cells are exposed to IGF-1, IGF-1R is activated, which then activates the PI3K-Akt pathway. The activated Akt then phosphorylates FOXO3a, leading to its translocation from the nucleus to the cytoplasm and thereby preventing FOXO3a from binding to the PRNP promoter (black arrows and streaks). With no or low levels of IGF-1 or in the presence of LY294002, the negative regulation of PI3K-Akt on FOXO3a is impaired. Then, FOXO3a is able to relocate to the nucleus, where it binds to the PRNP promoter and negatively regulates PRNP expression (red arrows and streaks).
